# Wiskott-Aldrich syndrome protein
KEGG ortholog K05747
Symbol: WAS

[Pathways]
Chemokine signaling pathway (map04062)
Adherens junction (map04520)
Tight junction (map04530)
Fc gamma R-mediated phagocytosis (map04666)
Yersinia infection (map05135)
Choline metabolism in cancer (map05231)

[Diseases]
Neutropenic disorders (H00100)
Other well-defined immunodeficiency syndromes (H00107)
Thrombocytopenia (THC) (H00978)
Wiskott-Aldrich syndrome (H01523)

[Functional classification]
KEGG Orthology (KO) > Brite Hierarchies > Protein families: genetic information processing > Membrane trafficking
KEGG Orthology (KO) > Brite Hierarchies > Protein families: signaling and cellular processes > Cytoskeleton proteins
KEGG Orthology (KO) > Brite Hierarchies > Protein families: signaling and cellular processes > Domain-containing proteins not elsewhere classified
Membrane trafficking > Others > Actin-binding proteins > Nucleation-promoting factors (NPFs)
Cytoskeleton proteins > Eukaryotic cytoskeleton proteins > Actin filaments / Microfilaments > Actin-binding proteins > WASP / WAVE
Domain-containing proteins not elsewhere classified > EVH1 / WASP  homology  (WH) domain-containing proteins > WH1 domain-containing proteins

[Genes in model organisms]
Homo sapiens (human): WAS, WASL
Mus musculus (house mouse): Was
Rattus norvegicus (rat): Was
Danio rerio (zebrafish): wasb, wasa

[References]
Cory GO et al. Phosphorylation of tyrosine 291 enhances the ability of WASp to stimulate actin polymerization and filopodium formation. Wiskott-Aldrich Syndrome protein. J Biol Chem 277:45115-21 (2002) doi:10.1074/jbc.M203346200
Derry JM et al. Isolation of a novel gene mutated in Wiskott-Aldrich syndrome. Cell 78:635-44 (1994) PMID:8069912
